FLOT1: innate immunity interactions
Curated in InnateDB. Organism: Homo sapiens.

- CXCR4 interacts with FLOT1 (physical association). anti bait coimmunoprecipitation, T cell, peripheral blood mononuclear cell, PMID 17634952
- EED interacts with FLOT1 (physical association). anti bait coimmunoprecipitation, epithelial cell, prostate gland, PMID 24457600; affinity chromatography technology, PMID 24457600
- FLOT1 interacts with CD48 (physical association). anti bait coimmunoprecipitation, T cell, peripheral blood mononuclear cell, PMID 17634952
- FLOT1 interacts with LAT (physical association). anti bait coimmunoprecipitation, T cell, peripheral blood mononuclear cell, PMID 17634952
- FLOT1 interacts with LCK (physical association). anti bait coimmunoprecipitation, T cell, peripheral blood mononuclear cell, PMID 17634952
- FLOT1 interacts with PTPRC (physical association). anti bait coimmunoprecipitation, T cell, peripheral blood mononuclear cell, PMID 17634952
- FLOT1 physically interacts with ARG1 (physical interaction). pull down, PMID 17113085
- FLOT2 interacts with FLOT1 (physical association). coimmunoprecipitation, neutrophil, blood, PMID 19404397; proximity ligation assay, PMID 24167781
- ITGAL interacts with FLOT1 (physical association). anti bait coimmunoprecipitation, T cell, peripheral blood mononuclear cell, PMID 17634952
- Phosphorylation of FLOT1 by SRPK1 (phosphorylation reaction; SRPK1 as enzyme, FLOT1 as enzyme target). protein kinase assay, PMID 23602568
- SELPLG interacts with FLOT1 (physical association). coimmunoprecipitation, neutrophil, blood, PMID 19404397